branched-chain beta-ketoacyl-[acyl-carrier-protein] synthase
Rhea reaction RHEA:42272

Enzyme classification: EC 2.3.1.300, branched-chain beta-ketoacyl-[acyl-carrier-protein] synthase
Equation: 3-methylbutanoyl-CoA + malonyl-[ACP] + H(+) = 5-methyl-3-oxohexanoyl-[ACP] + CO2 + CoA
Left side:
- 3-methylbutanoyl-CoA [isovaleryl-CoA(4−)]: CHEBI:57345; formula C26H40N7O17P3S, charge -4; SMILES CC(C)CC(=O)SCCNC(=O)CCNC(=O)[C@H](O)C(C)(C)COP(=O)([O-])OP(=O)([O-])OC[C@H]1O[C@@H](n2cnc3c(N)ncnc32)[C@H](O)[C@@H]1OP(=O)([O-])[O-]
- malonyl-[ACP]: GENERIC:9623; reactive part O-(S-malonylpantetheine-4'-phosphoryl)-L-serine residue (CHEBI:78449)
- H(+) [hydron]: CHEBI:15378; formula H, charge 1; SMILES [H+]
Right side:
- 5-methyl-3-oxohexanoyl-[ACP]: GENERIC:9941; reactive part O-(S-5-methyl-3-oxohexanoylpantetheine-4'-phosphoryl)-L-serine residue (CHEBI:78822)
- CO2 [carbon dioxide]: CHEBI:16526; formula CO2, charge 0; SMILES O=C=O
- CoA [coenzyme A(4−)]: CHEBI:57287; formula C21H32N7O16P3S, charge -4; SMILES CC(C)(COP(=O)([O-])OP(=O)([O-])OC[C@H]1O[C@@H](n2cnc3c(N)ncnc32)[C@H](O)[C@@H]1OP(=O)([O-])[O-])[C@@H](O)C(=O)NCCC(=O)NCCS
Reaction SMILES (left to right): CC(C)CC(=O)SCCNC(=O)CCNC(=O)[C@H](O)C(C)(C)COP(=O)([O-])OP(=O)([O-])OC[C@H]1O[C@@H](N2C=NC3=C2N=CN=C3N)[C@H](O)[C@@H]1OP(=O)([O-])[O-].*N[C@@H](COP(=O)([O-])OCC(C)(C)[C@@H](O)C(=O)NCCC(=O)NCCSC(=O)CC(=O)[O-])C(*)=O.[H+]>>*N[C@@H](COP(=O)([O-])OCC(C)(C)[C@@H](O)C(=O)NCCC(=O)NCCSC(=O)CC(=O)CC(C)C)C(*)=O.O=C=O.CC(C)(COP(=O)([O-])OP(=O)([O-])OC[C@H]1O[C@@H](N2C=NC3=C2N=CN=C3N)[C@H](O)[C@@H]1OP(=O)([O-])[O-])[C@@H](O)C(=O)NCCC(=O)NCCS
Status: approved, chemically balanced.
Gene Ontology function: GO:0004315 3-oxoacyl-[acyl-carrier-protein] synthase activity
Cross-references: MetaCyc RXN-21610
Specific form of: a fatty acyl-[ACP] + malonyl-[ACP] + H(+) = a 3-oxoacyl-[ACP] + holo-[ACP] + CO2 (RHEA:22836)

Enzymes curated in Swiss-Prot (6 proteins, 5 organisms):
- Bacillus subtilis (strain 168): fabHB, Beta-ketoacyl-[acyl-carrier-protein] synthase III 2 (O07600; physiological direction left-to-right; experimental; PMID:10629181); fabHA, Beta-ketoacyl-[acyl-carrier-protein] synthase III 1 (O34746; physiological direction left-to-right; experimental; PMID:10629181)
- Listeria monocytogenes serotype 1/2a (strain 10403S): fabH, Beta-ketoacyl-[acyl-carrier-protein] synthase III (C0LNR0; physiological direction left-to-right; experimental; PMID:19863661)
- Streptococcus pneumoniae serotype 4 (strain ATCC BAA-334 / TIGR4): fabH, Beta-ketoacyl-[acyl-carrier-protein] synthase III (P0A3C5; physiological direction left-to-right; experimental; PMID:11375394)
- Streptomyces coelicolor (strain ATCC BAA-471 / A3(2) / M145): fabH2, Beta-ketoacyl-[acyl-carrier-protein] synthase III 2 (Q9ZBV4; experimental; PMID:39913464)
- Xanthomonas campestris pv. campestris (strain 8004): fabH, Beta-ketoacyl-[acyl-carrier-protein] synthase III (Q4URQ0; physiological direction left-to-right; experimental; PMID:27595587)

Literature: PMID:27595587, PMID:10629181, PMID:19863661, PMID:11375394
